Pathway figure: Metabolic Network for the Biosynthesis of Intra- and Extracellular Alpha-Glucans Required for Virulence of Mycobacterium tuberculosis
Paper: Metabolic Network for the Biosynthesis of Intra- and Extracellular α-Glucans Required for Virulence of Mycobacterium tuberculosis . Hendrik Koliwer-Brandl, et al. PLoS Pathog. 2016 Aug;12(8):e1005768. PMC4981310, F6
Candidate Homo sapiens genes, from OCR of the figure and alias matching: PAEP, PREP, PTPN22, MPG, UGP2

Caption: The M1P building block for the maltosyltransferase GlgE is formed via two alternative routes, TreS-Pep2 and GlgC-GlgA. Both routes are connected via the shared use of ADP-glucose by GlgA and OtsA, the latter providing the trehalose substrate for the TreS-Pep2 pathway. GlgA, like OtsA, is also capable of using UDP-glucose as a donor, which in turn is produced from G1P by GalU, but this appears to be less significant in vivo. GlgE is essential for intracellular and capsular α-glucan synthesis and generates linear maltooligosaccharides as the substrates for the branching enzyme GlgB. α-Glucans are produced intracellularly with partial coupling to secretion by unknown transport mechanisms. Steps highlighted in red are new findings as described in this report. G6P, glucose 6-phosphate; G1P, glucose 1-phosphate; M1P, α-maltose 1-phosphate; T6P, trehalose 6-phosphate; ADPG, ADP-glucose; UDPG, UDP-glucose.
